RHEA:18441: D-dopachrome decarboxylase

Enzyme classification: EC 4.1.1.84, D-dopachrome decarboxylase
Equation: D-dopachrome + H(+) = 5,6-dihydroxyindole + CO2
Left side:
- D-dopachrome [D-dopachrome(1−)]: CHEBI:58782; formula C9H6NO4, charge -1; SMILES O=C1C=C2C[C@H](C(=O)[O-])NC2=CC1=O
- H(+) [hydron]: CHEBI:15378; formula H, charge 1; SMILES [H+]
Right side:
- 5,6-dihydroxyindole: CHEBI:27404; formula C8H7NO2, charge 0; SMILES Oc1cc2cc[nH]c2cc1O
- CO2 [carbon dioxide]: CHEBI:16526; formula CO2, charge 0; SMILES O=C=O
Reaction SMILES (left to right): [H][C@]1(C(=O)[O-])CC2=C/C(=O)C(=O)/C=C\2N1.[H+]>>OC1=C(O)C=C2NC=CC2=C1.O=C=O
Status: approved, chemically balanced.
Gene Ontology function: GO:0033981 D-dopachrome decarboxylase activity
Cross-references: MetaCyc 4.1.1.84-RXN; KEGG R07313

Enzymes curated in Swiss-Prot (8 proteins, 7 organisms):
- Homo sapiens (Human): DDT, D-dopachrome decarboxylase (P30046; physiological direction left-to-right; experimental; PMID:8267597, PMID:9480844)
- Rattus norvegicus (Rat): Ddt, D-dopachrome decarboxylase (P80254; physiological direction left-to-right; experimental; PMID:8267597)
- Bos taurus (Bovine): DDT, D-dopachrome decarboxylase (A5PK65; physiological direction left-to-right; by similarity)
- Gallus gallus (Chicken): DDT, D-dopachrome decarboxylase (Q5ZMG0; physiological direction left-to-right; by similarity)
- Mus musculus (Mouse): Ddt, D-dopachrome decarboxylase (O35215; physiological direction left-to-right; by similarity)
- Xenopus laevis (African clawed frog): ddt-b, D-dopachrome decarboxylase-B (Q640C5); ddt-a, D-dopachrome decarboxylase-A (Q68FI3)
- Xenopus tropicalis (Western clawed frog) (Silurana tropicalis): ddt, D-dopachrome decarboxylase (Q28J83; physiological direction left-to-right; by similarity)

Literature: PMID:9285056, PMID:8267597, PMID:9480844, PMID:10079069
